HNRPDL: innate immunity interactions
Curated in InnateDB. Organism: Homo sapiens.

- HNRPDL interacts with ELAVL1 (physical association; HNRPDL rna). anti bait coimmunoprecipitation, epithelial cell, cervical cancer cell line, PMID 19322201
- RNF2 interacts with HNRPDL (physical association). anti bait coimmunoprecipitation, epithelial cell, prostate gland, PMID 24457600; affinity chromatography technology, PMID 24457600